Compound: Vernodalin
KEGG compound C09576

Properties:
- Formula: C19H20O7
- Exact mass: 360.1209
- Mol weight: 360.36

Classification:
- Phytochemical compounds > Terpenoids > Sesquiterpenoids (C15) > Others

Cross-references:
- CAS: 21871-10-3
- PubChem: 11767
- KNApSAcK: C00003384
- NIKKAJI: J15.973E
